KLHL2 (kelch like family member 2)
Homo sapiens, UbiBrowser, known E3 ligase substrates

E3 family: Other

Substrates (5):
- ARHGEF7 (Rho guanine nucleotide exchange factor 7): KLHL2 is capable of promoting ARHGEF7 degradation via the ubiquitin-proteasome pathway; PMID 33163274
- NPTXR (neuronal pentraxin receptor): PMID 22199232
- WNK1 (WNK lysine deficient protein kinase 1): PMID 22199232
- WNK3 (WNK lysine deficient protein kinase 3): PMID 22199232
- WNK4 (WNK lysine deficient protein kinase 4): KLHL2 interacts with and ubiquitinates WNK kinases.; PMID 23838290
